Organism: Saccharomyces cerevisiae S288C
Source: Saccharomyces Genome Database

Repressed targets (4):
- SEO1 (YAL067C), putative permease SEO1
- PAU3 (YCR104W), seripauperin PAU3
- YFR057W, uncharacterized protein
- DFP4 (YHL044W), DUP240 family protein

Regulator: MCD1
Regulator gene: YDL003W, kleisin alpha
